# L-galactonate 5-dehydrogenase
EC 1.1.1.414
Class: Oxidoreductases > Acting on the CH-OH group of donors > With NAD+ or NADP+ as acceptor
Systematic name: L-galactonate:NAD+ 5-oxidoreductase
Also called: lgoD (gene name); lgaC (gene name)

Reaction:
  L-galactonate + NAD+ = D-tagaturonate + NADH + H+

Reactions in KEGG:
  L-Galactonate + NAD+ <=> D-Tagaturonate + NADH + H+ (R12146)

Substrates:
  L-galactonate; NAD+

Products:
  D-tagaturonate; NADH; H+

Pathways:
  Ascorbate and aldarate metabolism (map00053)
  Metabolic pathways (map01100)

Comment:
  The enzyme, reported from the human gut bacteria Escherichia coli and Bacteroides vulgatus, participates in an L-galactonate degradation pathway.

Orthologs:
  L-galactonate 5-dehydrogenase (lgaC, K23005)
  L-galactonate 5-dehydrogenase (lgoD, K23007): E. coli lgoD

History:
  EC 1.1.1.414 created 2018

References:
  Cooper RA. The pathway for L-galactonate catabolism in Escherichia coli K-12. FEBS Lett 103:216-20 (1979) PMID:381020
  Kuivanen J and Richard P. The yjjN of E. coli codes for an L-galactonate dehydrogenase and can be used for quantification of L-galactonate and L-gulonate. Appl Biochem Biotechnol 173:1829-35 (2014) PMID:24861318
  Hobbs ME et al. l-Galactose metabolism in Bacteroides vulgatus from the human gut microbiota. Biochemistry 53:4661-70 (2014) PMID:24963813
